Curated chemical-gene interactions, Comparative Toxicogenomics Database
Organism: Luidia clathrata

The compound results in increased expression of protein:
- CYP1A (PMID 15312720)

Compound: 3,4,3',4'-tetrachlorobiphenyl (MeSH C028451)
